Impact of diet on modulation of autophagic pathway
Regulation of autophagy‐mediated pathways by diet, physical activity, and sleep in Alzheimer's disease. Ajish Ariyath, et al. Alzheimers Dement. 2026 Feb;22(2). PMC12928064, F2

Impact of diet on modulation of autophagic pathway. Fasting through intermittent fasting (IF) or caloric restriction (CR) induces autophagy by activating AMPK and inhibiting mTOR, hence facilitating cellular recycling, while the fed state reduces autophagy via mTOR activation, based on nutrition and energy availability. A ketogenic diet activates Sirt1 and HIF‐1α activating the autophagic pathway and indirectly by inhibiting mTOR. A proper dietary regime is key for preserving cellular integrity and averting age‐related disorders, including neurodegenerative diseases. Aβ, amyloid beta; AMPK, adenosine monophosphate‐activated protein kinase; ATG, autophagy regulated genes; CR, caloric restriction; IF, intermittent fasting; IGF, insulin‐like growth factor; mTOR, mechanistic target of rapamycin; ULK1, Unc‐51 like autophagy activating kinase 1

Candidate Homo sapiens genes, from OCR of the figure and alias matching: SIRT1, MTOR, ULK1, ATG13, ATG101
Candidate Mus musculus genes, from OCR of the figure and alias matching: Sirt1, Hif1a, Mtor, Ulk1, Atg13, Atg101
